Chavicol (cpd17207) in ModelSEED biochemistry

formula C9H10O, charge 0; SMILES C=CCc1ccc(O)cc1; InChIKey RGIBXDHONMXTLI-UHFFFAOYSA-N

Synonyms: 4-allylphenol; p-allylphenol; p-hydroxyallylbenzene

KEGG C16930; MetaCyc CPD-6483

Formed in:
- NADPH + coumaryl acetate => NADP + Acetate + Chavicol (rxn40103)
Consumed in:
- S-Adenosyl-L-methionine + Chavicol <=> S-Adenosyl-homocysteine + H+ + Estragole (rxn24201, EC 2.1.1.146)
- Chavicol + beta-D-apiofuranosyl-(1->6)-D-glucose => H2O + Furcatin (rxn44537)